MIBiG BGC0000149: spirangien O

Organism: Sorangium cellulosum (NCBI taxon 56)
Biosynthetic class: PKS, Type I
Locus: AM407731.1, positions 1580-90501. Evidence linking the locus to the compound: Knock-out studies
Annotation: completeness complete, quality questionable.

Compounds
- spirangien O: C41H66O9, 702.4707 Da; SMILES [H][C@@]1(O[C@@]2(C[C@@H](OC)[C@@H](C)[C@]([H])(O2)[C@H](C)[C@@H](O)[C@@H](C)C\C(C)=C\C)[C@H](O)C[C@@H]1C)[C@@H](C)[C@@H](O)[C@@H](C)\C=C/C=C/C=C\C=C\C=C/[C@H](CC(O)=O)OC; bioactivity: antifungal, cytotoxic; database ids npatlas:NPA018316

Assembly line
Module 1 on spiD (PKS modular): ketosynthase - acyltransferase - ketoreductase (stereochemistry A) - dehydratase - enoylreductase - ACP
Module 2 on spiD (PKS modular): ketosynthase - acyltransferase - ketoreductase (stereochemistry A) - dehydratase - enoylreductase - ACP
Module 3 on spiE (PKS modular): ketosynthase - acyltransferase - ketoreductase (stereochemistry B) - ACP
Module 4 on spiE (PKS modular): ketosynthase - acyltransferase - ketoreductase (stereochemistry B) - dehydratase - ACP
Module 5 on spiF (PKS modular): ketosynthase - acyltransferase - ketoreductase (stereochemistry B) - ACP
Module 6 on spiF (PKS modular): ketosynthase - acyltransferase - ketoreductase (stereochemistry A) - ACP
Module 7 on spiG (PKS modular): ketosynthase - acyltransferase - ketoreductase (stereochemistry A) - dehydratase - enoylreductase - ACP
Module 8 on spiG (PKS modular): ketosynthase - acyltransferase - ketoreductase (stereochemistry B) - ACP
Module 9 on spiH (PKS modular): ketosynthase - acyltransferase - ketoreductase (stereochemistry A) - ACP
Module 10 on spiH (PKS modular): ketosynthase - acyltransferase - ketoreductase (stereochemistry B) - ACP
Module 11 on spiH (PKS modular): ketosynthase - acyltransferase - ketoreductase (stereochemistry A) - dehydratase - ACP
Module 12 on spiI (PKS modular): ketosynthase - acyltransferase - ketoreductase (stereochemistry A) - ACP
Module 13 on spiI (PKS modular): ketosynthase - acyltransferase - ketoreductase (stereochemistry A) - dehydratase - ACP
Module 14 on spiJ (PKS modular): ketosynthase - acyltransferase - ketoreductase (stereochemistry B) - dehydratase - ACP
Module 15 on spiJ (PKS modular): ketosynthase - acyltransferase - ketoreductase (stereochemistry A) - ACP

Genes, in cluster order
- spiA (CAL58678.1): type II thioesterase. predicted role: biosynthetic, additional; domain order Thioesterase
- spiB (CAL58679.1): O-methyltransferase. role: tailoring; domain order oMT
- spiC (CAL58680.1): cytochrome P450. role: tailoring (shown by knock-out)
- spiD (CAL58681.1): polyketide synthase. role: scaffold biosynthesis; domain order ACP - PKS_KS(Hybrid-KS) - PKS_AT - PKS_AT - PKS_DH - PKS_KR - PKS_PP - PKS_KS(Modular-KS) - PKS_AT - PKS_DH - PKS_ER - PKS_KR - ACP - PKS_Docking_Cterm
- spiE (CAL58682.1): polyketide synthase. role: scaffold biosynthesis; domain order PKS_Docking_Nterm - PKS_KS(Modular-KS) - PKS_AT - PKS_KR - PKS_PP - PKS_KS(Modular-KS) - PKS_AT - PKS_DH - PKS_KR - PKS_PP - PKS_Docking_Cterm
- spiF (CAL58683.1): polyketide synthase. role: scaffold biosynthesis; domain order PKS_KS(Modular-KS) - PKS_AT - PKS_DHt - PKS_KR - ACP - PKS_Docking_Cterm
- spiG (CAL58684.1): polyketide synthase. role: scaffold biosynthesis; domain order PKS_Docking_Nterm - PKS_KS(Modular-KS) - PKS_AT - PKS_KR - PKS_PP - PKS_KS(Modular-KS) - PKS_AT - PKS_DH - PKS_ER - PKS_KR - PKS_PP - PKS_KS(Modular-KS) - PKS_AT - PKS_KR - PKS_PP - PKS_Docking_Cterm
- spiH (CAL58685.1): polyketide synthase. role: scaffold biosynthesis; domain order PKS_KS(Modular-KS) - PKS_AT - PKS_KR - PKS_PP - PKS_KS(Modular-KS) - PKS_AT - PKS_KR - PKS_PP - PKS_KS(Modular-KS) - PKS_AT - PKS_DH - PKS_KR - PKS_PP - PKS_Docking_Cterm
- spiI (CAL58686.1): polyketide synthase. role: scaffold biosynthesis; domain order PKS_Docking_Nterm - PKS_KS(Modular-KS) - PKS_AT - PKS_KR - ACP - PKS_KS(Modular-KS) - PKS_AT - PKS_DH - PKS_KR - ACP - PKS_Docking_Cterm
- spiJ (CAL58687.1): polyketide synthase. role: scaffold biosynthesis; domain order PKS_KS(Modular-KS) - PKS_AT - PKS_DH - PKS_KR - ACP - PKS_KS(Modular-KS) - PKS_AT - PKS_KR - PKS_PP - Thioesterase
- spiK (CAL58688.1): O-methyltransferase. role: tailoring; domain order oMT
- spiL (CAL58689.1): cytochrome P450 dependent monooxygenase. role: tailoring (shown by knock-out); domains p450
- spiZ (CAL58690.1): transcription factor. predicted role: regulatory

References: PMID 17317575